# Glycerate kinase 2 (garK, b3124, UniProt P23524)

Organism: Escherichia coli K-12 MG1655
EC: 2.7.1.165
General function: Involved in glycerate kinase activity
Specific function: ATP + (R)-glycerate = ADP + 3-phospho-(R)- glycerate

## Pathways
2-O-alpha-mannosyl-D-glycerate degradation (PW002096); glycolate and glyoxylate degradation (PW000827); glycolate and glyoxylate degradation II (PW002021); superpathway of D-glucarate and D-galactarate degradation (PW000795); Glycerolipid metabolism (ec00561); Glycine, serine and threonine metabolism (ec00260); Glyoxylate and dicarboxylate metabolism (ec00630); Metabolic pathways (eco01100); Methane metabolism (ec00680)

## Reactions
Glyceric acid + Adenosine triphosphate => Hydrogen ion + Adenosine diphosphate + 2-Phosphoglyceric acid + ADP
Glyceric acid + Adenosine triphosphate => Adenosine diphosphate + Hydrogen ion + 3-Phosphoglyceric acid + ADP + 3-Phosphoglycerate

## Metabolites
2-Phospho-D-glyceric acid; 2-Phosphoglyceric acid; 3-Phospho-D-glycerate; 3-Phosphoglycerate; Adenosine triphosphate; ADP; Glyceric acid; Hydrogen ion

## Gene Ontology
Function: catalytic activity; glycerate kinase activity; kinase activity; transferase activity; transferase activity, transferring phosphorus-containing groups
Process: cellular metabolic process; metabolic process; organic acid metabolic process; organic acid phosphorylation

## References
PMID 9278503, PMID 16738553, PMID 1705543